Ortholog: HPP-CMP hydrolase
KEGG ortholog K24000
Symbol: fomD
EC: 3.6.1.-

Reactions catalysed:
  Cytidine 5'-({hydroxy[(S)-2-hydroxypropyl]phosphonoyl}phosphate) + H2O <=> (S)-2-Hydroxypropylphosphonate + CMP (R12499)

Pathways:
  Biosynthesis of various antibiotics (map00998)
  Metabolic pathways (map01100)
  Biosynthesis of secondary metabolites (map01110)

Modules:
  Fosfomycin biosynthesis, phosphoenolpyruvate => fosfomycin (M00903)

References:
  Sato S et al. Biochemical and Structural Analysis of FomD That Catalyzes the Hydrolysis of Cytidylyl ( S)-2-Hydroxypropylphosphonate in Fosfomycin Biosynthesis. Biochemistry 57:4858-4866 (2018) doi:10.1021/acs.biochem.8b00690
